Regulon: AgaR2 regulon
Organism: Streptococcus dysgalactiae subsp. equisimilis GGS_124
Source: RegPrecise 3
Regulator type: Transcription factor
Regulation mode: repressor
Size: 3 genes in 1 operons
Method: comparative genomics reconstruction; positions are relative to the first gene's start codon
Biological process: N-acetylgalactosamine utilization
Effector: N-acetylgalactosamine
Regulator family: GntR/Others
Regulator locus tag: SDEG_0675
Regulog: AgaR2 - Streptococcaceae

Regulated operons:
- agaR2-agaS-agaY. Site: AGGTGGTTATAACAAGTT at -22 (score 5.7). Genes: agaR2 (SDEG_0675): N-acetylgalactosamine utilization transcriptional regulator AgaR2, GntR family; agaS (SDEG_0676): Predicted galactosamine-6-phosphate isomerase (EC 5.3.1.-); agaY (SDEG_0677): Tagatose 1,6-diphosphate aldolase (EC 4.1.2.40).
